A biosynthetic gene cluster
Organism: Streptosporangium roseum DSM 43021 (NCBI taxon 479432)
Biosynthetic class: PKS
Locus: CP001814.1, positions 4607917-4646430. Evidence linking the locus to the compound: Knock-out studies
Annotation: completeness unknown, quality questionable.

Genes, in cluster order
- Sros_4137 (ACZ87041.1; 263 aa, - strand): putative transcriptional regulator, TetR family. predicted role: regulatory
- Sros_4138 (ACZ87042.1; 408 aa, + strand): monooxygenase, FAD-binding protein. predicted role: other
- Sros_4139 (ACZ87043.1; 102 aa, - strand): hypothetical protein
- Sros_4140 (ACZ87044.1; 151 aa, - strand): hypothetical protein
- Sros_4141 (ACZ87045.1; 285 aa, - strand): Coenzyme F420-dependent N5 N10-methylene tetrahydromethanopterin reductase-like protein. predicted role: biosynthetic, additional
- Sros_4142 (ACZ87046.1; 126 aa, - strand): hypothetical protein
- Sros_4143 (ACZ87047.1; 245 aa, - strand): short-chain dehydrogenase/reductase SDR. predicted role: biosynthetic, additional; domain order PKS_KR
- Sros_4144 (ACZ87048.1; 121 aa, - strand): hypothetical protein
- Sros_4145 (ACZ87049.1; 246 aa, + strand): short-chain dehydrogenase/reductase SDR. predicted role: biosynthetic, additional; domain order PKS_KR
- Sros_4146 (ACZ87050.1; 562 aa, + strand): All-trans-retinol 13,14-reductase. predicted role: biosynthetic, additional; domains DAO; EC 1.3.99.23
- Sros_4147 (ACZ87051.1; 294 aa, - strand): 3-hydroxyisobutyrate dehydrogenase family protein. predicted role: biosynthetic, additional
- Sros_4148 (ACZ87052.1; 108 aa, + strand): hypothetical protein. predicted role: biosynthetic, additional
- Sros_4149 (ACZ87053.1; 150 aa, + strand): hypothetical protein
- Sros_4150 (ACZ87054.1; 422 aa, + strand): 3-oxoacyl-(acyl-carrier-protein) synthase II. predicted role: biosynthetic; domain order PKS_KS(Iterative-KS)
- Sros_4151 (ACZ87055.1; 406 aa, + strand): 3-oxoacyl-(acyl-carrier-protein) synthase II. predicted role: biosynthetic; domain order PKS_KS(Iterative-KS)
- Sros_4152 (ACZ87056.1; 86 aa, + strand): conserved hypothetical protein. predicted role: biosynthetic, additional; domain order ACP
- Sros_4153 (ACZ87057.1; 160 aa, + strand): hypothetical protein. predicted role: biosynthetic, additional; domain order Polyketide_cyc2
- Sros_4154 (ACZ87058.1; 157 aa, + strand): hypothetical protein
- Sros_4155 (ACZ87059.1; 243 aa, + strand): NAD dependent epimerase/dehydratase family protein. predicted role: biosynthetic, additional; domain order PKS_KR
- Sros_4156 (ACZ87060.1; 541 aa, + strand): PheA/TfdB family FAD-binding monooxygenase. predicted role: biosynthetic, additional; domains DAO
- Sros_4157 (ACZ87061.1; 222 aa, + strand): putative transcriptional activator, TenA family
- Sros_4158 (ACZ87062.1; 508 aa, + strand): conserved hypothetical protein
- Sros_4159 (ACZ87063.1; 446 aa, + strand): sodium/hydrogen exchanger. predicted role: transport
- Sros_4160 (ACZ87064.1; 366 aa, + strand): hypothetical protein
- Sros_4161 (ACZ87065.1; 470 aa, + strand): putative tryptophan halogenase. predicted role: biosynthetic, additional; domains Trp_halogenase
- Sros_4162 (ACZ87066.1; 333 aa, - strand): Coenzyme F420-dependent N5 N10-methylene tetrahydromethanopterin reductase-like protein. predicted role: biosynthetic, additional
- Sros_4163 (ACZ87067.1; 285 aa, + strand): Coenzyme F420-dependent N5 N10-methylene tetrahydromethanopterin reductase-like protein. predicted role: biosynthetic, additional
- Sros_4164 (ACZ87068.1; 415 aa, + strand): putative monoxygenase. predicted role: other
- Sros_4165 (ACZ87069.1; 337 aa, + strand): O-methyltransferase family protein. predicted role: biosynthetic, additional
- Sros_4166 (ACZ87070.1; 281 aa, + strand): nucleotide-diphosphate-sugar epimerase. predicted role: other
- Sros_4167 (ACZ87071.1; 344 aa, - strand): O-methyltransferase family protein. predicted role: biosynthetic, additional
- Sros_4168 (ACZ87072.1; 64 aa, + strand): ferredoxin (4Fe-4S). predicted role: other
- Sros_4169 (ACZ87073.1; 619 aa, + strand): Asparagine synthase (glutamine-hydrolyzing). predicted role: biosynthetic, additional; domains GATase_7, Asn_synthase; EC 6.3.5.4
- Sros_4170 (ACZ87074.1; 199 aa, + strand): Nitroreductase-like protein. predicted role: biosynthetic, additional; domains PF00881
- Sros_4171 (ACZ87075.1; 490 aa, + strand): NADPH-dependent glutamate synthase beta chain. predicted role: biosynthetic, additional; domains Pyr_redox_2, DAO, Trp_halogenase
- Sros_4172 (ACZ87076.1; 118 aa, - strand): hypothetical protein
- Sros_4173 (ACZ87077.1; 129 aa, - strand): hypothetical protein

References: PMID 32632478

This cluster makes WS 79089B, benaphthamycin, WS 79089D, WS 79089A and 1 more (MIBiG BGC0002732).

Compounds
- WS 79089B: SMILES CC(CC1=C(C(=C2C(=C1)CC(C3=C2C(=C4C(=C3OC)C(=O)C5=C(C4=O)C=CC=C5O)O)O)O)C(=O)O)O; database ids npatlas:NPA003624
- benaphthamycin: SMILES C[C@H]1[C@H](C2=C(C(=C3C(=C2)C[C@@H](C4=C3C(=C5C(=C4OC)C(=O)C6=C(C5=O)C=CC=C6O)O)O)O)C(=O)O1)O; database ids npatlas:NPA020582
- WS 79089D: SMILES CC1CC2=C(C(O1)=O)C(O)=C3C(C[C@@H](O)C4=C3C(O)=C5C(C(C6=C(C=CC(O)=C6OC)C5=O)=O)=C4OC)=C2
- WS 79089A: SMILES CC1CC2=C(C(=C3C(=C2)CC(C4=C3C(=C5C(=C4OC)C(=O)C6=C(C5=O)C=CC=C6O)O)O)O)C(=O)O1; database ids npatlas:NPA008064
- WS 79089C: SMILES CC1CC2=C(C(=C3C(=C2)CC(C4=C3C(=C5C(=C4OC)C(=O)C6=C(C5=O)C=CC=C6O)O)OC(=O)C)O)C(=O)O1; database ids npatlas:NPA016053